Automatic matches of the figure's words to Homo sapiens gene names (unchecked): ACE2, NOD2, TLR9, CCL3, IL1B

Caption: PAMPs exposure regulation in response to environmental signals. Signals and their associated pathway are indicated in black. Red and green arrows are, respectively, representing increases in PAMPs unmasking and masking. Major PRRs and immune response to PAMPs recognition are also represented.
Paper: Face/Off: The Interchangeable Side of Candida Albicans. Fabien Cottier, et al. Front Cell Infect Microbiol. 2019;9:471. PMC6997470, F2
Pathway figure: PAMPs exposure regulation in response to environmental signals
